TFF2
Organism: Homo sapiens
Identifier: Q03403
Protein name: Trefoil factor 2

Regulation collected from pathway and interaction resources:
1. Signalling regulators without a cited paper, each activates TFF2: NFKB1, RELA [Wang]
2. Signalling regulators without a cited paper, each inhibits TFF2: PPY [Wang]
3. PPARG (Peroxisome proliferator-activated receptor gamma) induces transcription of TFF2 [ExTRI, GEREDB, NTNU.Curated; PMID 14759512, 17118693]
4. SP3 (Transcription factor Sp3) represses transcription of TFF2 [ExTRI, TRRUST, DoRothEA confidence D; PMID 23000412]
5. USF1 (Upstream stimulatory factor 1) induces transcription of TFF2 [ExTRI, NTNU.Curated, RegNetwork, TRED, DoRothEA confidence D; PMID 12377807]
6. hsa-miR-335 targets the mRNA of TFF2 [miRTarBase; PMID 21822301]
7. Binding partners, no direction known: TFF2 [HINT, HPRD; PMID 10189055, 7961636, 9272936]

Intercellular roles and location: ecm, extracellular, ligand, secreted